BUD13+DDX46+HTATSF1+PHF5A+RBMX2+SF3A1+SF3A2+SF3A3+SF3B1+SF3B2+SF3B3+SF3B4+SF3B5+SF3B6+SNIP1+SNRPA1+SNRPB+SNRPB2+SNRPD1+SNRPD2+SNRPD3+SNRPE+SNRPF+SNRPG
Organism: Homo sapiens
Identifier: complex of O43719_O75533_P08579_P09661_P14678_P62304_P62306_P62308_P62314_P62316_P62318_Q12874_Q13435_Q15393_Q15427_Q15428_Q15459_Q7L014_Q7RTV0_Q8TAD8_Q9BRD0_Q9BWJ5_Q9Y388_Q9Y3B4

Regulation collected from pathway and interaction resources:
SNUPN (Snurportin-1) activates BUD13+DDX46+HTATSF1+PHF5A+RBMX2+SF3A1+SF3A2+SF3A3+SF3B1+SF3B2+SF3B3+SF3B4+SF3B5+SF3B6+SNIP1+SNRPA1+SNRPB+SNRPB2+SNRPD1+SNRPD2+SNRPD3+SNRPE+SNRPF+SNRPG [SIGNOR; PMID 9670026]

Intercellular roles and location: intracellular